Cysteine synthase B (cysM, PA0932); also called CSase B, O-acetylserine (thiol)-lyase B, OAS-TL B, O-acetylserine sulfhydrylase B

Organism: Pseudomonas aeruginosa PAO1
General function: Involved in cysteine biosynthetic process from serine
Specific function: Two cysteine synthase enzymes are found. Both catalyze the same reaction. Cysteine synthase B can also use thiosulfate in place of sulfide to give cysteine thiosulfonate as a product

Reactions
O-Acetylserine + Thiosulfate + Thioredoxin + Hydrogen ion <=> L-Cysteine + Sulfite + Thioredoxin disulfide + Acetic acid

Metabolites
2-Aminoacrylic acid; Acetic acid; Cysteine-S-sulfate; Hydrogen ion; Hydrogen selenide; Hydrogen sulfide; L-Cysteine; O-Acetylserine; Selenocysteine; Sulfite; Thioredoxin; Thiosulfate

Gene Ontology
Function: binding; carbon-oxygen lyase activity; catalytic activity; cofactor binding; cysteine synthase activity; lyase activity; pyridoxal phosphate binding
Process: cellular amino acid and derivative metabolic process; cellular amino acid metabolic process; cellular metabolic process; cysteine biosynthetic process from serine; L-serine metabolic process; metabolic process; serine family amino acid metabolic process